Organism: Saccharomyces cerevisiae S288C
EC: 1.-.-.-

Function
Required for hydroxylation of C-4 in the sphingoid moiety of ceramide. Involved in the response to syringomycin.

Reactions catalysed
Sphinganine + Ferrocytochrome + Oxygen + Hydrogen Ion <=> Phytosphingosine + ferricytochrome c + Water

Enzyme or complex: sphinganine C4-monooxygenase (Sphingolipid C4-hydroxylase SUR2, SUR2, UniProt P38992)